Organism: Plasmodium falciparum 3D7
Source: Malaria Parasite Metabolic Pathways (MPMP)

Roles in the map and the genes that fill them:
- eIF2a: PF3D7_1019000 (eukaryotic translation initiation factor subunit eIF2A, putative); PF3D7_1438000 (eukaryotic translation initiation factor eIF2A, putative)
- Fmt1 (EC 2.1.2.9): PF3D7_1313200 (methionyl-tRNA formyltransferase, putative)
- Gcn1: PF3D7_1305300 (Translational activator Gcn1, putative)
- Gcn2 (EC 2.7.11.1): PF3D7_0107600 (eukaryotic translation initiation factor 2-alpha kinase 2)
- PERK (EC 2.7.11.1): PF3D7_0628200 (eukaryotic translation initiation factor 2-alpha kinase)
- PKR (EC 2.7.11.1): PF3D7_1444500 (eukaryotic initiation factor 2alpha kinase 1)
- Ubc3 (EC 2.3.2.23): PF3D7_0812600 (ubiquitin-conjugating enzyme E2, putative)

The pathway described above is: Eukaryotic fMet/N-End Rule Pathway

Category: Biochemistry > Post-translational - Single amino acid modification
